ALDH18A1 (Homo sapiens): relations recorded in KEGG
Pathway Commons derived these pairs by rule from the database's reactions. Any PMIDs belong to those reactions, and may not test the pair.

ALDH18A1 catalyses a step that follows the step catalysed by GGH; OPLAH.